Organism: Paracoccus denitrificans (strain Pd 1222)

Sub-pathway: CO(2) and NH(3) from urea (urease route)
Step 1 of 1: Urease subunit gamma, gene ureA (Pden_1211), UniProt A1B1C2, EC 3.5.1.5
  urea + 2 H2O + H(+) = hydrogencarbonate + 2 NH4(+) [RHEA:20557]
  Location: Cytoplasm
  Evidence for the pathway: by sequence model
Step 1 of 1: Urease subunit alpha, gene ureC (Pden_1208), UniProt A1B1B9, EC 3.5.1.5
  urea + 2 H2O + H(+) = hydrogencarbonate + 2 NH4(+) [RHEA:20557]
  Cofactors: Ni cation
  Location: Cytoplasm
  Evidence for the pathway: by sequence model

Pathway: urea degradation (nitrogen metabolism) in Paracoccus denitrificans (strain Pd 1222).
